Organism: Chelativorans sp. (strain BNC1)

Sub-pathway: heme O from protoheme
Step 1 of 1: Protoheme IX farnesyltransferase, gene ctaB (Meso_0743), UniProt Q11KD2, EC 2.5.1.141
  heme b + (2E,6E)-farnesyl diphosphate + H2O = Fe(II)-heme o + diphosphate [RHEA:28070]
  Location: Cell inner membrane; Multi-pass membrane protein
  Function: Converts heme B (protoheme IX) to heme O by substitution of the vinyl group on carbon 2 of heme B porphyrin ring with a hydroxyethyl farnesyl side group.
  Evidence for the pathway: by sequence model

Pathway: heme O biosynthesis (porphyrin-containing compound metabolism) in Chelativorans sp. (strain BNC1).
